Organism: Shouchella clausii (strain KSM-K16) (Alkalihalobacillus clausii)

Sub-pathway: L-leucine from 3-methyl-2-oxobutanoate
Step 1 of 4: 2-isopropylmalate synthase, gene leuA (ABC2642), UniProt Q5WEN3, EC 2.3.3.13
  3-methyl-2-oxobutanoate + acetyl-CoA + H2O = (2S)-2-isopropylmalate + CoA + H(+) [RHEA:21524]
  Cofactors: Mn(2+)
  Location: Cytoplasm
  Evidence for the pathway: by sequence model
Step 2 of 4: 3-isopropylmalate dehydratase large subunit, gene leuC (ABC2640), UniProt Q5WEN5, EC 4.2.1.33
  (2R,3S)-3-isopropylmalate = (2S)-2-isopropylmalate [RHEA:32287]
  Cofactors: [4Fe-4S] cluster
  Evidence for the pathway: by sequence model
Step 2 of 4: 3-isopropylmalate dehydratase small subunit, gene leuD (ABC2639), UniProt Q5WEN6, EC 4.2.1.33
  (2R,3S)-3-isopropylmalate = (2S)-2-isopropylmalate [RHEA:32287]
  Function: Catalyzes the isomerization between 2-isopropylmalate and 3-isopropylmalate, via the formation of 2-isopropylmaleate.
  Evidence for the pathway: by sequence model
Step 3 of 4: 3-isopropylmalate dehydrogenase, gene leuB (ABC2641), UniProt Q5WEN4, EC 1.1.1.85
  (2R,3S)-3-isopropylmalate + NAD(+) = 4-methyl-2-oxopentanoate + CO2 + NADH [RHEA:32271]
  Cofactors: Mg(2+), Mn(2+)
  Location: Cytoplasm
  Function: Catalyzes the oxidation of 3-carboxy-2-hydroxy-4-methylpentanoate (3-isopropylmalate) to 3-carboxy-4-methyl-2-oxopentanoate. The product decarboxylates to 4-methyl-2 oxopentanoate.
  Evidence for the pathway: by sequence model

Pathway: L-leucine biosynthesis (amino-acid biosynthesis) in Shouchella clausii (strain KSM-K16) (Alkalihalobacillus clausii).
